MYH10: innate immunity interactions
Curated in InnateDB. Organism: Homo sapiens.

- EED physically associates with MYH10 (physical association). anti bait coimmunoprecipitation, epithelial cell, prostate gland, PMID 24457600
- GRK5 physically associates with MYH10 (physical association). pull down, epithelial cell, breast adenocarcinoma cell line, PMID 22952844